Organism: Homo sapiens

Complexes listed under this subunit:
- [this subunit] x2 [PDB; PDB:2gjt, PDB:2g59]

Subunit: PTPRO